Participants:
- alpha-L-rhamnosyl-(1->3)-N-acetyl-alpha-D-glucosaminyl-diphospho-trans,octa-cis-decaprenol [α-L-Rhap-(1→3)-α-D-GlcpNAc-1-diphospho-trans,octacis-decaprenol(2−)]: CHEBI:67209; formula C64H105NO16P2, charge -2; SMILES CC(=O)N[C@H]1[C@@H](OP(=O)([O-])OP(=O)([O-])OC/C=C(/C)CC/C=C(/C)CC/C=C(/C)CC/C=C(/C)CC/C=C(/C)CC/C=C(/C)CC/C=C(/C)CC/C=C(/C)CC/C=C(\C)CCC=C(C)C)O[C@H](CO)[C@@H](O)[C@@H]1O[C@@H]1O[C@@H](C)[C@H](O)[C@@H](O)[C@H]1O
- UDP-alpha-D-galactofuranose [UDP-α-D-galactofuranose(2−)]: CHEBI:66915; formula C15H22N2O17P2, charge -2; SMILES O=c1ccn([C@@H]2O[C@H](COP(=O)([O-])OP(=O)([O-])O[C@H]3O[C@@H]([C@H](O)CO)[C@H](O)[C@H]3O)[C@@H](O)[C@H]2O)c(=O)[nH]1
- beta-D-galactofuranosyl-(1->4)-alpha-L-rhamnosyl-(1->3)-N-acetyl-alpha-D-glucosaminyl-diphospho-trans-octa-cis-decaprenol [β-D-Galf-(1→4)-α-L-Rhap-(1→3)-α-D-GlcpNAc-1-diphospho-trans,octacis-decaprenol(2−)]: CHEBI:67211; formula C70H115NO21P2, charge -2; SMILES CC(=O)N[C@H]1[C@@H](OP(=O)([O-])OP(=O)([O-])OC/C=C(/C)CC/C=C(/C)CC/C=C(/C)CC/C=C(/C)CC/C=C(/C)CC/C=C(/C)CC/C=C(/C)CC/C=C(/C)CC/C=C(\C)CCC=C(C)C)O[C@H](CO)[C@@H](O)[C@@H]1O[C@@H]1O[C@@H](C)[C@H](O[C@@H]2O[C@@H]([C@H](O)CO)[C@H](O)[C@H]2O)[C@@H](O)[C@H]1O
- UDP [UDP(3−)]: CHEBI:58223; formula C9H11N2O12P2, charge -3; SMILES O=c1ccn([C@@H]2O[C@H](COP(=O)([O-])OP(=O)([O-])[O-])[C@@H](O)[C@H]2O)c(=O)[nH]1
- H(+) [hydron]: CHEBI:15378; formula H, charge 1; SMILES [H+]
Reaction SMILES (left to right): CC(=O)N[C@H]1[C@@H](OP(=O)([O-])OP(=O)([O-])OC/C=C(/C)CC/C=C(/C)CC/C=C(/C)CC/C=C(/C)CC/C=C(/C)CC/C=C(/C)CC/C=C(/C)CC/C=C(/C)CC/C=C(\C)CCC=C(C)C)O[C@H](CO)[C@@H](O)[C@@H]1O[C@@H]1O[C@@H](C)[C@H](O)[C@@H](O)[C@H]1O.[H][C@@]1([C@H](O)CO)O[C@H](OP(=O)([O-])OP(=O)([O-])OC[C@H]2O[C@@H](N3C=CC(=O)NC3=O)[C@H](O)[C@@H]2O)[C@H](O)[C@H]1O>>[H][C@@]1([C@H](O)CO)O[C@@H](O[C@@H]2[C@@H](O)[C@@H](O)[C@H](O[C@H]3[C@H](O)[C@@H](CO)O[C@H](OP(=O)([O-])OP(=O)([O-])OC/C=C(/C)CC/C=C(/C)CC/C=C(/C)CC/C=C(/C)CC/C=C(/C)CC/C=C(/C)CC/C=C(/C)CC/C=C(/C)CC/C=C(\C)CCC=C(C)C)[C@@H]3NC(C)=O)O[C@H]2C)[C@H](O)[C@H]1O.O=C1C=CN([C@@H]2O[C@H](COP(=O)([O-])OP(=O)([O-])[O-])[C@@H](O)[C@H]2O)C(=O)N1.[H+]
Status: approved, chemically balanced.

Literature: PMID:16952951, PMID:18055597

These participants make up RHEA:34383: alpha-L-rhamnosyl-(1->3)-N-acetyl-alpha-D-glucosaminyl-diphospho-trans,octa-cis-decaprenol + UDP-alpha-D-galactofuranose = beta-D-galactofuranosyl-(1->4)-alpha-L-rhamnosyl-(1->3)-N-acetyl-alpha-D-glucosaminyl-diphospho-trans-octa-cis-decaprenol + UDP + H(+)
Cross-references: MetaCyc RXN-11072
Comment: RHEA:34383 part of RHEA:34379
